GLP1R-gene and GLP1R-metabolite interaction networks
Integrative gene-metabolite network analysis of GLP-1 receptor agonists and related incretin pathways in cardiometabolic health. Zofia Wicik, et al. NPJ Syst Biol Appl. 2025;11(NA). PMC12738799, F3

a Top GLP1R 1st level interactors sorted by the degree of connections (inner circle) outside are sorted metabolites associated with those nodes, their interactions are hidden. b Interaction network between 1st level GLP1R interactors and top metabolites. Figure was produced in open source Cytoscape software using its native formatting tools degree sorted circle and tree layout. Gray edges depicts gene-gene interaction, blue dotted edges gene-metabolite interaction. Process-of-interest nodes associated with nodes boarder colors (1–11) mark pathway/topic membership via colored node sectors: 1 teal/cyan: Aging/Senescence; 2 sky blue: Insulin pathways; 3 lime/light green: AMPK pathways; 4 green: Fenton cycle; 5 pale red: GO cardiac muscle functions; 6 red: GO fibrosis; 7 light orange: GO senescence/aging; 8 orange: Longevity; 9 lavender/light purple: mTOR; 10 purple: Oxidative stress/Hypoxia; 11 pale yellow: failing-heart-impaired mitochondrial functions; the same colors appear in the network to indicate which processes a gene is linked to. Disease arcs (outer ring) show phenotype associations with three labeled wedges-HF (red-heart failure), DM (gray-diabetes mellitus), and MI (blue-myocardial infarction), a colored arc at a position means the gene is connected to that disease context. Tissue expression confidence (inner bars, 0–5) summarizes evidence of expression in Liver, Blood, and Heart on a 0–5 scale, with taller bars indicating stronger evidence

Candidate Homo sapiens genes, from OCR of the figure and alias matching: ADCY6, NPY, SST, MAPK3, VIP, GNB1, GNAS, GNG2, GIP, PPARA, G6PC2, NOS3, AKT1, MVK, GCK, GCG, GHRL, ADCY5, MGAM, INS, GLP1R, ADCY8, SI, PPARG, POMC, MTOR, LEP
